Automatic matches of the figure's words to Homo sapiens gene names (unchecked): TG, LPO, BAX, IGF1
Automatic matches of the figure's words to Mus musculus gene names (unchecked): Tg, Lpo, Bax

Caption: Proposed antidiabetic effects of NS. NS attenuates insulin secretion by ameliorating β cell proliferation and improves the structure of the islet of the pancreas. In the small intestine, NS agents delay the digestion and absorption of food because of the inhibitory activity of α-amylase and α-glucosidase. NS also modulate SGLT causing less glucose absorption in the jejunum epithelium and activating GLUT4, which is associated with increased glucose absorption in skeletal muscle. NS also alleviates insulin resistance by activating the PI3K/Akt signaling pathway, which promotes GLUT4 biogenesis and translocation. NS also decreases hepatic gluconeogenesis by reducing its precursors. Besides, NS exerts a potential in scavenging , HO·, DPPH, and other free radicals to lighten oxidative stress, resulting in the less production of malondialdehyde (MDA) and nitric oxide. NS also increase the contents and activity of antioxidant enzymes GSHPx, SOD, and CAT. NS improves dyslipidaemia, which could reduce inflammatory markers, such as IL-6, IL-1β, and TNF-α, along with the reduction of apoptosis markers, such as Bax and caspase-3.
Paper: Potential health benefits of Nigella sativa on diabetes mellitus and its complications: A review from laboratory studies to clinical trials. Siti Hajar Adam, et al. Front Nutr. 2022;9:1057825. PMC9686346, F3
Pathway figure: Health benefits of Nigella sativa on diabetes mellitus and its complications: A review from laboratory studies to clinical trials
